MNXR111174: R07553

Reaction: (2'S)-Deoxymyxol 2'-(2,4-di-O-methyl-alpha-L-fucoside) = Deoxymyxol
Not balanced or not checked.
Compounds:
- (2'S)-Deoxymyxol 2'-(2,4-di-O-methyl-alpha-L-fucoside) (MNXM1107430; chebi:80189), C48H70O6, charge 0, SMILES CO[C@@H]1[C@H](O[C@@H](/C=C/C(C)=C/C=C/C(C)=C/C=C/C(C)=C/C=C/C=C(C)/C=C/C=C(C)/C=C/C2=C(C)CCCC2(C)C)C(C)(C)O)O[C@@H](C)[C@@H](OC)[C@H]1O
- Deoxymyxol (MNXM5902; chebi:80188), C40H56O2, charge 0, SMILES CC1=C(/C=C/C(C)=C/C=C/C(C)=C/C=C/C=C(C)/C=C/C=C(C)/C=C/C=C(C)/C=C/[C@H](O)C(C)(C)O)C(C)(C)CCC1

The same reaction in each source database:
- KEGG R07553: Deoxymyxol <=> (2'S)-Deoxymyxol 2'-(2,4-di-O-methyl-alpha-L-fucoside)
- ModelSEED rxn07384 (R07553): Deoxymyxol = (2'S)-Deoxymyxol 2'-(2,4-di-O-methyl-alpha-L-fucoside)
